ubiquinol-6 biosynthesis from 4-hydroxybenzoate (eukaryotic)
GO-CAM causal activity model. Organism: Saccharomyces cerevisiae S288C.
Gene products: CAT5, COQ2, COQ3, COQ5, COQ6

Activities in causal order:
1. 4-hydroxybenzoate polyprenyltransferase activity, enabled by COQ2 [GO_REF:0000123]
   4-hydroxybenzoic acid + all-trans-hexaprenyl diphosphate(3-) => diphosphoric acid + 4-hydroxy-3-all-trans-hexaprenylbenzoate [GO_REF:0000123]
   occurs in: cytosol [GO_REF:0000123]
   part of: biosynthetic process [GO_REF:0000123]
   provides input for step 2 (COQ6 2-octaprenyl-6-methoxyphenol hydroxylase activity) [GO_REF:0000123]

2. 2-octaprenyl-6-methoxyphenol hydroxylase activity, enabled by COQ6 [GO_REF:0000123]
   hydron + dioxygen + 4-hydroxy-3-all-trans-hexaprenylbenzoate => water + 3-hexaprenyl-4,5-dihydroxybenzoate [GO_REF:0000123]
   occurs in: cytosol [GO_REF:0000123]
   part of: biosynthetic process [GO_REF:0000123]
   provides input for step 3 (COQ3 polyprenyldihydroxybenzoate methyltransferase activity) [GO_REF:0000123]

3. polyprenyldihydroxybenzoate methyltransferase activity, enabled by COQ3 [GO_REF:0000123]
   3-hexaprenyl-4,5-dihydroxybenzoate + S-adenosyl-L-methionine zwitterion => hydron + S-adenosyl-L-homocysteine zwitterion + 3-hexaprenyl-4-hydroxy-5-methoxybenzoate [GO_REF:0000123]
   occurs in: cytosol [GO_REF:0000123]
   part of: biosynthetic process [GO_REF:0000123]
   provides input for step 4 (molecular event) [GO_REF:0000123]

4. 
   hydron + 3-hexaprenyl-4-hydroxy-5-methoxybenzoate => 2-hexaprenyl-6-methoxyphenol + carbon dioxide [GO_REF:0000123]
   occurs in: cytosol [GO_REF:0000123]
   part of: biosynthetic process [GO_REF:0000123]
   provides input for step 5 (COQ6 2-octaprenyl-6-methoxyphenol hydroxylase activity) [GO_REF:0000123]

5. 2-octaprenyl-6-methoxyphenol hydroxylase activity, enabled by COQ6 [GO_REF:0000123]
   2-hexaprenyl-6-methoxyphenol + hydron + dioxygen + NADPH(4-) => water + NADP(3-) + all-trans-6-methoxy-2-hexaprenylhydroquinone [GO_REF:0000123]
   occurs in: cytosol [GO_REF:0000123]
   part of: biosynthetic process [GO_REF:0000123]
   provides input for step 6 (COQ5 2-methoxy-6-polyprenyl-1,4-benzoquinol methyltransferase activity) [GO_REF:0000123]

6. 2-methoxy-6-polyprenyl-1,4-benzoquinol methyltransferase activity, enabled by COQ5 [GO_REF:0000123]
   S-adenosyl-L-methionine zwitterion + all-trans-6-methoxy-2-hexaprenylhydroquinone => hydron + S-adenosyl-L-homocysteine zwitterion + all-trans-5-methoxy-2-methyl-3-hexaprenylhydroquinone [GO_REF:0000123]
   occurs in: cytosol [GO_REF:0000123]
   part of: biosynthetic process [GO_REF:0000123]
   provides input for step 7 (CAT5 3-demethoxyubiquinol 3-hydroxylase activity) [GO_REF:0000123]

7. 3-demethoxyubiquinol 3-hydroxylase activity, enabled by CAT5 [GO_REF:0000123]
   dioxygen + chemical entity + all-trans-5-methoxy-2-methyl-3-hexaprenylhydroquinone => chemical entity + water + 3-demethylubiquinol-6 [GO_REF:0000123]
   occurs in: cytosol [GO_REF:0000123]
   part of: biosynthetic process [GO_REF:0000123]
   provides input for step 8 (COQ3 3-demethylubiquinol 3-O-methyltransferase activity) [GO_REF:0000123]

8. 3-demethylubiquinol 3-O-methyltransferase activity, enabled by COQ3 [GO_REF:0000123]
   S-adenosyl-L-methionine zwitterion + 3-demethylubiquinol-6 => hydron + ubiquinol-6 + S-adenosyl-L-homocysteine zwitterion [GO_REF:0000123]
   occurs in: cytosol [GO_REF:0000123]
   part of: biosynthetic process [GO_REF:0000123]